MNXR202850: reaction in the MetaNetX namespace

Reaction: 4 S-adenosyl-L-homocysteine (MNXM1102167) + N(6)-dimethyladenosine(N)/N(6)-dimethyladenosine(N+1) in rRNA (MNXM1563447) = 4 S-adenosyl-L-methionine (MNXM1363767) + adenosine(N)/adenosine(N+1) in rRNA (MNXM1563446)
Not balanced or not checked.

The same reaction in each source database:
- Rhea 78527: adenosine(N)/adenosine(N+1) in rRNA + 4 S-adenosyl-L-methionine = N(6)-dimethyladenosine(N)/N(6)-dimethyladenosine(N+1) in rRNA + 4 S-adenosyl-L-homocysteine + 4 H(+)
